7-hydroxycoumarin
Homo sapiens, Comparative Toxicogenomics Database, MeSH C031477

7-hydroxycoumarin results in increased expression of mRNA:
- AKR1C3, AKR7A2, AKR7A3, NFE2L2 (PMID 28263721)

7-hydroxycoumarin results in increased expression of protein:
- AKR1C3, AKR7A2 (PMID 22964423)
- BAX (PMID 15964220)

7-hydroxycoumarin results in decreased expression of protein:
- BCL2 (PMID 15964220)
- CCND1 (PMID 11679177)

7-hydroxycoumarin results in increased activity of protein:
- CASP3 (PMID 34979142)

7-hydroxycoumarin results in increased cleavage of protein:
- TMPRSS2 (PMID 38445457)

Interactions in context:
- 7-hydroxycoumarin inhibits the reaction [AKR1C3 mutant form results in increased susceptibility to 4-hydroxy-2-nonenal] (PMID 22964423)
- 7-hydroxycoumarin inhibits the reaction [AKR1C3 mutant form results in increased susceptibility to Hydrogen Peroxide] (PMID 22964423)
- 7-hydroxycoumarin affects the reaction [AKR7A2 mutant form results in increased susceptibility to 4-hydroxy-2-nonenal] (PMID 22964423)
- 7-hydroxycoumarin inhibits the reaction [Palmitic Acid results in increased activity of CASP3 protein] (PMID 34979142)
- [CYP1A2 protein results in increased metabolism of coumarin] which results in increased abundance of 7-hydroxycoumarin (PMID 34334558)
- CYP2A6 protein results in increased chemical synthesis of 7-hydroxycoumarin (PMID 10616189, 11376561, 11393269)
- [CYP2A6 protein results in increased metabolism of coumarin] which results in increased chemical synthesis of 7-hydroxycoumarin (PMID 32198085)
- Methoxsalen inhibits the reaction [CYP2A6 protein results in increased chemical synthesis of 7-hydroxycoumarin] (PMID 21915887)
- nitrosobenzylmethylamine inhibits the reaction [CYP2A6 protein results in increased chemical synthesis of 7-hydroxycoumarin] (PMID 10616189)
- Tranylcypromine inhibits the reaction [CYP2A6 protein results in increased chemical synthesis of 7-hydroxycoumarin] (PMID 21915887)
- [4-aminobenzhydrazide results in decreased activity of MPO protein] which affects the susceptibility to 7-hydroxycoumarin (PMID 23994743)
- MPO protein results in increased oxidation of 7-hydroxycoumarin (PMID 23994743)
- 7-hydroxycoumarin results in increased expression of and affects the localization of NFE2L2 protein (PMID 28263721)
- 7-hydroxycoumarin inhibits the reaction [SLC22A6 protein results in increased uptake of 6-carboxyfluorescein] (PMID 39481674)
- 7-hydroxycoumarin metabolite inhibits the reaction [SLC22A6 protein results in increased uptake of 6-carboxyfluorescein] (PMID 39481674)
- Probenecid inhibits the reaction [SLC22A6 protein results in increased uptake of 7-hydroxycoumarin metabolite] (PMID 39481674)
- SLC22A6 protein results in increased uptake of 7-hydroxycoumarin metabolite (PMID 39481674)
- 7-hydroxycoumarin inhibits the reaction [SLC22A8 protein results in increased uptake of 6-carboxyfluorescein] (PMID 39481674)
- 7-hydroxycoumarin metabolite inhibits the reaction [SLC22A8 protein results in increased uptake of 6-carboxyfluorescein] (PMID 39481674)
- Probenecid inhibits the reaction [SLC22A8 protein results in increased uptake of 7-hydroxycoumarin metabolite] (PMID 39481674)
- SLC22A8 protein results in increased uptake of 7-hydroxycoumarin metabolite (PMID 39481674)
- SULT1A1 protein results in increased sulfation of 7-hydroxycoumarin (PMID 11181495)
- UGT1A9 protein results in increased glucuronidation of 7-hydroxycoumarin (PMID 15044611)
- UGT2B15 protein results in increased metabolism of 7-hydroxycoumarin (PMID 7835232)

Effects on cell and tissue processes:
- 7-hydroxycoumarin inhibits the reaction [Pyruvaldehyde results in increased apoptotic process], in Hep G2 Cells (PMID 28263721)
- 7-hydroxycoumarin results in increased apoptotic process, in HL-60 Cells (PMID 33522649)
- 7-hydroxycoumarin results in increased apoptotic process, in HeLa Cells (PMID 33522649)
- 7-hydroxycoumarin inhibits the reaction [[NFE2L2 protein affects the susceptibility to Pyruvaldehyde] which results in increased cell death], in Hep G2 Cells (PMID 28263721)
- 7-hydroxycoumarin inhibits the reaction [4-hydroxy-2-nonenal results in decreased cell growth], in Hep G2 Cells (PMID 30849339)
- 7-hydroxycoumarin inhibits the reaction [Pyruvaldehyde results in decreased cell population proliferation], in Hep G2 Cells (PMID 28263721)
- 7-hydroxycoumarin inhibits the reaction [[SLC22A6 protein results in increased susceptibility to adefovir] which results in decreased cellular metabolic process], in HEK293 Cells (PMID 39481674)
- 7-hydroxycoumarin inhibits the reaction [[SLC22A8 protein results in increased susceptibility to adefovir] which results in decreased cellular metabolic process], in HEK293 Cells (PMID 39481674)
- 7-hydroxycoumarin metabolite inhibits the reaction [[SLC22A6 protein results in increased susceptibility to adefovir] which results in decreased cellular metabolic process], in HEK293 Cells (PMID 39481674)
- 7-hydroxycoumarin metabolite inhibits the reaction [[SLC22A8 protein results in increased susceptibility to adefovir] which results in decreased cellular metabolic process], in HEK293 Cells (PMID 39481674)
- 7-hydroxycoumarin results in decreased cellular metabolic process, in HL-60 Cells (PMID 33522649)
- 7-hydroxycoumarin results in decreased cellular metabolic process, in HeLa Cells (PMID 33522649)
- [Cisplatin co-treated with 7-hydroxycoumarin] results in decreased cellular metabolic process, in HL-60 Cells (PMID 33522649)
- [Cisplatin co-treated with 7-hydroxycoumarin] results in decreased cellular metabolic process, in HeLa Cells (PMID 33522649)
- [7-hydroxycoumarin affects mitotic cell cycle] which results in decreased G0 to G1 transition, in HL-60 Cells (PMID 33522649)
- [7-hydroxycoumarin affects mitotic cell cycle] which results in decreased G0 to G1 transition, in HeLa Cells (PMID 33522649)
- [7-hydroxycoumarin affects mitotic cell cycle] which results in increased G2/M transition of mitotic cell cycle, in HL-60 Cells (PMID 33522649)
- [7-hydroxycoumarin affects mitotic cell cycle] which results in increased G2/M transition of mitotic cell cycle, in HeLa Cells (PMID 33522649)
- [sodium arsenite affects heterocycle metabolic process] which results in increased abundance of 7-hydroxycoumarin, in Hep G2 Cells (PMID 38734222)
- 7-hydroxycoumarin affects mitotic cell cycle, in HL-60 Cells (PMID 33522649)
- 7-hydroxycoumarin affects mitotic cell cycle, in HeLa Cells (PMID 33522649)
- 7-hydroxycoumarin results in increased negative regulation of cell population proliferation, in Breast, Cell Line, Tumor (PMID 38445457)
- 7-hydroxycoumarin results in increased negative regulation of mitochondrial membrane potential, in Stomach, Cell Line, Tumor (PMID 37704181)
- 7-hydroxycoumarin results in increased negative regulation of mitochondrial membrane potential, in Stomach, Pancreas, Cell Line, Tumor (PMID 37704181)
- 7-hydroxycoumarin results in increased positive regulation of reactive oxygen species biosynthetic process, in Pancreas, Cell Line, Tumor (PMID 37704181)
- 7-hydroxycoumarin inhibits the reaction [Pyruvaldehyde results in increased reactive oxygen species biosynthetic process], in Hep G2 Cells (PMID 28263721)
- 7-hydroxycoumarin inhibits the reaction [[Palmitic Acid affects reactive oxygen species metabolic process] which results in increased abundance of Reactive Oxygen Species], in Hep G2 Cells (PMID 34979142)
